MNXR183209: reaction in the MetaNetX namespace

Reaction: UDP + (Gal)2(GalNAc)1(GlcNAc)1(Ser/Thr)1 = UDP-alpha-D-galactose + (Gal)1(GalNAc)1(GlcNAc)1(Ser/Thr)1
Not balanced or not checked.
Compounds:
- UDP (MNXM1102128; chebi:58223), C9H11N2O12P2, charge -3, SMILES O=C1C=CN([C@@H]2O[C@H](COP(=O)([O-])OP(=O)([O-])[O-])[C@@H](O)[C@H]2O)C(=O)N1
- (Gal)2(GalNAc)1(GlcNAc)1(Ser/Thr)1 (MNXM174004; seedM:cpd21711)
- UDP-alpha-D-galactose (MNXM1104754; chebi:66914), C15H22N2O17P2, charge -2, SMILES O=C1C=CN([C@@H]2O[C@H](COP(=O)([O-])OP(=O)([O-])O[C@H]3O[C@H](CO)[C@H](O)[C@H](O)[C@H]3O)[C@@H](O)[C@H]2O)C(=O)N1
- (Gal)1(GalNAc)1(GlcNAc)1(Ser/Thr)1 (MNXM173989; seedM:cpd21521)

The same reaction in each source database:
- ModelSEED rxn39836: UDP-galactose + (Gal)1(GalNAc)1(GlcNAc)1(Ser/Thr)1 = UDP + (Gal)2(GalNAc)1(GlcNAc)1(Ser/Thr)1
